Regulon: HypR regulon
Organism: Rhizobium etli CFN 42
Source: RegPrecise 3
Regulator type: Transcription factor
Regulation mode: activator (repressor)
Size: 2 genes in 2 operons
Method: comparative genomics reconstruction; positions are relative to the first gene's start codon
Biological process: Proline and 4-hydrohyproline utilization
Effector: Proline
Regulator family: GntR/Others
Regulator locus tag: RHE_PC00043
Regulog: HypR - Rhizobiales

Regulated operons:
Operon hypD
  Site: TCTTGTCGACAGTT at -51 (score 4.6)
  hypD (RHE_PC00042): 1-pyrroline-4-hydroxy-2-carboxylate deaminase (EC 3.5.4.22) # predicted
Operon hypR
  Site: AACTGTCGACAAGA at -93 (score 4.6)
  hypR (RHE_PC00043): Predicted regulator for proline and hydrohyproline utilization, GntR family
